MNXR179856: R_flavan_3_ol_NADP__oxidoreductase

Reaction: Ephdine + NADPH = NADP(+) + (-)-epigallocatechin
Not balanced or not checked.
Compounds:
- Ephdine (MNXM1369089; seedM:cpd03505), C15H9O7, charge -1, SMILES O=C1C=C([O-])C=C2OC(C3=CC(O)=C(O)C(O)=C3)C(=O)C=C12
- NADPH (MNXM738702; chebi:57783), C21H26N7O17P3, charge -4, SMILES NC(=O)C1=CN([C@@H]2O[C@H](COP(=O)([O-])OP(=O)([O-])OC[C@H]3O[C@@H](N4C=NC5=C4N=CN=C5N)[C@H](OP(=O)([O-])[O-])[C@@H]3O)[C@@H](O)[C@H]2O)C=CC1
- NADP(+) (MNXM5; chebi:58349), C21H25N7O17P3, charge -3, SMILES NC(=O)C1=CC=C[N+]([C@@H]2O[C@H](COP(=O)([O-])OP(=O)([O-])OC[C@H]3O[C@@H](N4C=NC5=C4N=CN=C5N)[C@H](OP(=O)([O-])[O-])[C@@H]3O)[C@@H](O)[C@H]2O)=C1
- (-)-epigallocatechin (MNXM6489; chebi:42255), C15H14O7, charge 0, SMILES OC1=CC2=C(C[C@@H](O)[C@@H](C3=CC(O)=C(O)C(O)=C3)O2)C(O)=C1

The same reaction in each source database:
- ModelSEED rxn31513 (R_flavan_3_ol_NADP__oxidoreductase; R_R06543_c; R_flavan_3_ol_NADP_oxidoreductase): NADPH + 4 H+ + Ephdine = NADP + (-)-Epigallocatechin
